RHEA:45128: 1,2-di-(9Z-octadecenoyl)-sn-glycero-3-phosphate + H2O = 2-(9Z-octadecenoyl)-sn-glycero-3-phosphate + (9Z)-octadecenoate + H(+)

Left side:
- 1,2-di-(9Z-octadecenoyl)-sn-glycero-3-phosphate [1,2-dioleoyl-sn-glycero-3-phosphate(2−)]: CHEBI:74546; formula C39H71O8P, charge -2; SMILES CCCCCCCC/C=C\CCCCCCCC(=O)OC[C@H](COP(=O)([O-])[O-])OC(=O)CCCCCCC/C=C\CCCCCCCC
- H2O [water]: CHEBI:15377; formula H2O, charge 0; SMILES O
Right side:
- 2-(9Z-octadecenoyl)-sn-glycero-3-phosphate [2-oleoyl-sn-glycero-3-phosphate(2−)]: CHEBI:77593; formula C21H39O7P, charge -2; SMILES CCCCCCCC/C=C\CCCCCCCC(=O)O[C@H](CO)COP(=O)([O-])[O-]
- (9Z)-octadecenoate [oleate]: CHEBI:30823; formula C18H33O2, charge -1; SMILES CCCCCCCC/C=C\CCCCCCCC(=O)[O-]
- H(+) [hydron]: CHEBI:15378; formula H, charge 1; SMILES [H+]
Reaction SMILES (left to right): CCCCCCCC/C=C\CCCCCCCC(=O)OC[C@H](COP(=O)([O-])[O-])OC(=O)CCCCCCC/C=C\CCCCCCCC.[H]O[H]>>CCCCCCCC/C=C\CCCCCCCC(=O)O[C@H](CO)COP(=O)([O-])[O-].CCCCCCCC/C=C\CCCCCCCC(=O)[O-].[H+]
Status: approved, chemically balanced.

Enzymes curated in Swiss-Prot (5 proteins, 3 organisms):
- Bos taurus (Bovine): DDHD1, Phospholipase DDHD1 (O46606; physiological direction left-to-right; experimental; PMID:10924127, PMID:7937808, PMID:9488669)
- Homo sapiens (Human): DDHD2, Triacylglycerol hydrolase DDHD2 (O94830; physiological direction left-to-right; experimental; PMID:22922100); DDHD1, Phospholipase DDHD1 (Q8NEL9; physiological direction left-to-right; curator inference; PMID:22922100)
- Mus musculus (Mouse): Ddhd2, Triacylglycerol hydrolase DDHD2 (Q80Y98; physiological direction left-to-right; by similarity); Ddhd1, Phospholipase DDHD1 (Q80YA3; physiological direction left-to-right; curator inference; PMID:30221923)

Literature: PMID:22922100, PMID:10924127
